A KEGG ortholog group

Reactions catalysed:
  Coenzyme F420 + Hydrogen <=> Reduced coenzyme F420 (R03025)

Pathways:
  Methane metabolism (map00680)
  Metabolic pathways (map01100)
  Microbial metabolism in diverse environments (map01120)

Functional classification:
  Enzymes > 1. Oxidoreductases > 1.12  Acting on hydrogen as donor > 1.12.98  With other, known, physiological acceptors > 1.12.98.1  coenzyme F420 hydrogenase

Name of this ortholog: coenzyme F420 hydrogenase subunit beta
KEGG ortholog K00441
Symbol: frhB
EC: 1.12.98.1

Cross-references:
  COG: COG1035
  GO: 0050454

References:
  Alex LA et al. Cloning, sequence determination, and expression of the genes encoding the subunits of the nickel-containing 8-hydroxy-5-deazaflavin reducing hydrogenase from Methanobacterium thermoautotrophicum delta H. Biochemistry 29:7237-44 (1990) PMID:2207102
